Heterotrimeric G protein complex (GNAI1, GNB5, GNG5)
Homo sapiens, CORUM

Synonyms: GNAI1-GNB5-GNG5 complex; G protein alpha-beta-gamma trimer; G-prtotein alphai1-beta5-gamma5 complex
Functions: heterotrimeric G-protein complex; signal transduction; regulation of G protein-coupled receptor signaling pathway
Cell line: Sf9 cells
Purification: coimmunoprecipitation
Reference: PMID 25733868

Subunits (3):
- GNG5 (G protein subunit gamma 5): Guanine nucleotide-binding protein G(I)/G(S)/G(O) subunit gamma-5
- GNAI1 (G protein subunit alpha i1): Guanine nucleotide-binding protein G(i) subunit alpha-1
- GNB5 (G protein subunit beta 5): Guanine nucleotide-binding protein subunit beta-5
